syn-pimaradiene 3-monooxygenase
Rhea reaction RHEA:55472

Enzyme classification: EC 1.14.14.68, syn-pimaradiene 3-monooxygenase
Equation: 9beta-pimara-7,15-diene + reduced [NADPH--hemoprotein reductase] + O2 = 9beta-pimara-7,15-diene-3beta-ol + oxidized [NADPH--hemoprotein reductase] + H2O + H(+)
Left side:
- 9beta-pimara-7,15-diene [9β-pimara-7,15-diene]: CHEBI:50067; formula C20H32, charge 0; SMILES C=C[C@]1(C)CC[C@@H]2C(=CC[C@H]3C(C)(C)CCC[C@]23C)C1
- reduced [NADPH--hemoprotein reductase]: GENERIC:11964; reactive part FMNH2 (CHEBI:57618)
- O2 [dioxygen]: CHEBI:15379; formula O2, charge 0; SMILES O=O
Right side:
- 9beta-pimara-7,15-diene-3beta-ol [9β-pimara-7,15-diene-3β-ol]: CHEBI:138966; formula C20H32O, charge 0; SMILES C=C[C@]1(C)CC[C@@H]2C(=CC[C@H]3C(C)(C)[C@@H](O)CC[C@]23C)C1
- oxidized [NADPH--hemoprotein reductase]: GENERIC:11965; reactive part FMN (CHEBI:58210)
- H2O [water]: CHEBI:15377; formula H2O, charge 0; SMILES O
- H(+) [hydron]: CHEBI:15378; formula H, charge 1; SMILES [H+]
Reaction SMILES (left to right): [H][C@@]12C/C=C3/C[C@](C)(C=C)CC[C@@]3([H])[C@@]1(C)CCCC2(C)C.CC1=C(C)C=C2C(=C1)NC1=C(NC(=O)NC1=O)N2C[C@H](O)[C@H](O)[C@H](O)COP(=O)([O-])[O-].O=O>>[H][C@@]12C/C=C3/C[C@](C)(C=C)CC[C@@]3([H])[C@@]1(C)CC[C@H](O)C2(C)C.CC1=C(C)C=C2C(=C1)/N=C1/C(=O)[N-]C(=O)N=C1N2C[C@H](O)[C@H](O)[C@H](O)COP(=O)([O-])[O-].[H]O[H].[H+]
Status: approved, chemically balanced.
Cross-references: MetaCyc RXN-18937; KEGG R11980

Enzymes curated in Swiss-Prot (1 proteins, 1 organisms):
- Oryza sativa subsp. japonica (Rice): CYP701A8, Ent-sandaracopimaradiene 3-hydroxylase (Q0DBF4; experimental; PMID:25758958)

Literature: PMID:25758958, PMID:22215681
